nonylphenol
Xenopus laevis, Comparative Toxicogenomics Database, MeSH C025256

Nonylphenol affects the expression of mRNA:
- ACOD1LB.L, APLN, CCNG1, GATD3.L, HGF, RPL9, TNNC2, TPM1, UBE2L3 (PMID 15364205)

Nonylphenol analog results in increased activity of promoter:
- VTGA2.L (PMID 19720131)

Nonylphenol results in increased activity of promoter:
- VTGA2.L (PMID 19720131)

Interactions in context:
- nonylphenol inhibits the reaction [[6-fluorotestosterone co-treated with Norgestrel] binds to and results in increased activity of AR.L protein] (PMID 33049310)
- nonylphenol binds to and results in increased activity of ESR1.L protein (PMID 33049310)
- nonylphenol binds to and results in increased activity of ESR2.L protein (PMID 33049310)
